Automatic matches of the figure's words to Homo sapiens gene names (unchecked): PRKAA1, PRKAA2, PRKAB1, PRKAB2, PRKAG1, PRKAG2, PRKAG3, NR1H2, NR1H3, ACACA, BMS1, ACACB, FAS, FASN, DUOXA1, TG

Caption: A schematic illustration showed the therapeutic potential of Atractylodes lancea and its principal constituent, atractylodin, in addressing metabolic dysfunction-associated steatotic liver disease (MASLD). Atractylodes lancea and atractylodin exert significant benefits by activating the AMP-activated protein kinase (AMPK) signaling pathway. These interventions lead to improvements in high-fat-diet-induced obesity, fatty liver, and insulin resistance
Paper: Atractylodes Lancea and Its Constituent, Atractylodin, Ameliorates Metabolic Dysfunction-Associated Steatotic Liver Disease via AMPK Activation. Ga Yeon Song, et al. Biomol Ther (Seoul). 2024 Nov 1;32(6). PMC11535289, F8
Pathway figure: Schematic illustration showed the therapeutic potential of Atractylodes lancea and its principal constituent, atractylodin, in addressing metabolic dysfunction-associated steatotic liver disease (MASLD)
